Reaction: Ethanolamine phosphate (MNXM1092962) + hexadecanal (MNXM528) = sphinganine 1-phosphate (MNXM1103529)
Not balanced or not checked.
Compounds:
- Ethanolamine phosphate (MNXM1092962; biggM:ethap)
- hexadecanal (MNXM528; chebi:17600), C16H32O, charge 0, SMILES CCCCCCCCCCCCCCCC=O
- sphinganine 1-phosphate (MNXM1103529; chebi:57939), C18H39NO5P, charge -1, SMILES CCCCCCCCCCCCCCC[C@@H](O)[C@@H]([NH3+])COP(=O)([O-])[O-]

The same reaction in each source database:
- BiGG: Hexadecanal C16H32O + Ethanolamine phosphate C2H7NO4P = Sphinganine 1 phosphate C18H39NO5P

Names: Sphinganine phosphate lyase

Source identifiers: BiGG SPHPLr
MetaNetX MNXR162755
